MNXR172062: reaction in the MetaNetX namespace

Reaction: Apoptosis-inducing factor + NADH = AIF-NADH complex
Not balanced or not checked.
Compounds:
- Apoptosis-inducing factor (MNXM1099608; sabiorkM:29916)
- NADH (MNXM10; chebi:57945), C21H27N7O14P2, charge -2, SMILES NC(=O)C1=CN([C@@H]2O[C@H](COP(=O)([O-])OP(=O)([O-])OC[C@H]3O[C@@H](N4C=NC5=C4N=CN=C5N)[C@H](O)[C@@H]3O)[C@@H](O)[C@H]2O)C=CC1
- AIF-NADH complex (MNXM1099609; sabiorkM:29917)

The same reaction in each source database:
- SABIO-RK 14161: NADH + Apoptosis-inducing factor = AIF-NADH complex
